Na(+)/H(+) exchange regulatory cofactor NHE-RF3 (gene PDZK1, UniProt Q3T0X8, BMDBP02135)

Organism: Bos taurus
Type: enzyme
General function: Posttranslational modification, protein turnover, chaperones
Specific function: A scaffold protein that connects plasma membrane proteins and regulatory components, regulating their surface expression in epithelial cells apical domains. May be involved in the coordination of a diverse range of regulatory processes for ion transport and second messenger cascades. In complex with SLC9A3R1, may cluster proteins that are functionally dependent in a mutual fashion and modulate the trafficking and the activity of the associated membrane proteins. May play a role in the cellular mechanisms associated with multidrug resistance through its interaction with ABCC2 and PDZK1IP1. May potentiate the CFTR chloride channel activity. Required for normal cell-surface expression of SCARB1. Plays a role in maintaining normal plasma cholesterol levels via its effects on SCARB1. Plays a role in the normal localization and function of the chloride-anion exchanger SLC26A6 to the plasma membrane in the brush border of the proximal tubule of the kidney. May be involved in the regulation of proximal tubular Na(+)-dependent inorganic phosphate cotransport therefore playing an important role in tubule function (By similarity).

Associated metabolites:
Cholesterol